Organism: Clostridium butyricum 5521
Source: RegPrecise 3
Regulator type: RNA regulatory element
Size: 5 genes in 2 operons
Method: comparative genomics reconstruction; positions are relative to the first gene's start codon

Regulated operons:
Operon ribD-ribE-ribBA-ribH
  Element: TATTAATCTTCAGGG... at -423 (score 112.2)
  ribD (CBY_0685): Diaminohydroxyphosphoribosylaminopyrimidine deaminase (EC 3.5.4.26) / 5-amino-6-(5-phosphoribosylamino)uracil reductase (EC 1.1.1.193)
  ribE (CBY_0684): Riboflavin synthase alpha chain (EC 2.5.1.9)
  ribBA (CBY_0683): 3,4-dihydroxy-2-butanone 4-phosphate synthase / GTP cyclohydrolase II (EC 3.5.4.25)
  ribH (CBY_0682): 6,7-dimethyl-8-ribityllumazine synthase (EC 2.5.1.9)
Operon ribU
  Element: TATATCTTCAGGGCA... at -276 (score 118.9)
  ribU (CBY_3957): Substrate-specific component RibU of riboflavin ECF transporter

Regulon: FMN regulon
Biological process: Riboflavin biosynthesis
Effector: Flavin mononucleotide
Regulator family: RF00050
Regulog: FMN - Clostridiaceae
